Ferric Compounds
Rattus norvegicus, Comparative Toxicogenomics Database, MeSH D005290

Ferric Compounds results in decreased activity of protein:
- G6pd, Pgd (PMID 30506659)

Ferric Compounds results in increased activity of protein:
- Gsr (PMID 30506659)

Ferric Compounds results in increased secretion of protein:
- Tnf (PMID 21171611)

Effects on cell and tissue processes:
- Ferric Compounds promotes the reaction [Tetrachlorodibenzodioxin results in increased membrane lipid catabolic process], in Microsomes, Liver (PMID 3114917)
